SynGO synapse annotation of Rpl13a
GO-CAM causal activity model. Organism: Mus musculus.
Rationale: 18/5/2018 Pim rule: NAS_CPLX_1 rationale: Ribosomes are present in the axonal compartment (Fig.1, RL22 used as marker protein using the RiboTag mouse line; electron and fluorescence microscopy) and protein translation is shown to occur in this compartment (PMID:27321671). RL13A is a generally accepted constituent of the ribosome. No functions of RL13A are known independent from the ribosomal complex. Inference to term "ribosome (GO:0005840)" part_of "presynapse (GO:0098793)" is trivial. C_ref CC: SynGO ID #1681 ("presynaptic ribosome") P_inf CC: SynGO ID #3140 P_inf CC additional: - Biesemann et al.(2014), PMID:24413018, TableS1, prep:synapse - Bayes et al.(2012), PMID:23071613, TableS1, prep:psd - Takamori et al.(2006), PMID:17110340, TableS1, prep:sv - Collins et al.(2006), PMID:16635246, consensus, prep:psd - Distler et al.(2014), PMID:25211037, Table S1, prep:synapse - Pocklington et al.(2006), PMID:16738568, Table S1, prep:masc-complex Complex membership: RL13A protein is a fixed member of the 60S ribosomal subunit complex. - Shown in crystal structure (PMID:28138070, see Fig.1, name: ul13) - GO annotations to "structural constituent of ribosome (GO:0003735)" (ISO and IEA). Experimental description: "In-depth protein profiling of the postsynaptic density from mouse hippocampus using data-independent acquisition proteomics."

Annotated activities:
1. activity of Rpl13a [author statement without traceable support: PMID 25211037]
   occurs in: ribosome (part of presynapse) [PMID 25211037]

Gene products: Rpl13a